Reaction catalysed:
- testosterone + NAD(+) = androst-4-ene-3,17-dione + NADH + H(+)
Rhea reactions: testosterone + NAD(+) = androst-4-ene-3,17-dione + NADH + H(+) (RHEA:14929)
Pathways recorded on its proteins:
- Steroid biosynthesis; estrogen biosynthesis (6)
- Lipid metabolism; fatty acid biosynthesis (6)
- Lipid metabolism; mitochondrial fatty acid beta-oxidation (5)
- Amino-acid degradation; L-isoleucine degradation (4)
- Lipid metabolism; fatty acid beta-oxidation (4)
- Steroid metabolism (4)
- Lipid metabolism; bile acid biosynthesis (4)

Swiss-Prot proteins (20 in 8 organisms):
- Bos taurus (Bovine): AKR1C3 (P05980), HSD17B6 (Q3T001), HSD17B10 (O02691)
- Callithrix jacchus (White-tufted-ear marmoset) (Simia Jacchus): HSD17B8 (Q9GME3)
- Canis lupus familiaris (Dog) (Canis familiaris): HSD17B8 (Q5TJF5)
- Homo sapiens (Human): AKR1C3 (P42330), HSD17B2 (P37059), HSD17B8 (Q92506), HSD17B6 (O14756), HSD17B10 (Q99714)
- Mus musculus (Mouse): Hsd17b2 (P51658), Hsd17b8 (P50171), Hsd17b6 (Q9R092), Hsd17b10 (O08756)
- Pongo abelii (Sumatran orangutan) (Pongo pygmaeus abelii): AKR1C3 (Q5R7C9)
- Rattus norvegicus (Rat): Hsd17b2 (Q62730), Hsd17b8 (Q6MGB5), Hsd17b6 (O54753), Hsd17b10 (O70351)
- Sus scrofa (Pig): HSD17B8 (Q9XT00)

This is EC 1.1.1.239, 3alpha-(17beta)-hydroxysteroid dehydrogenase (NAD(+)).
Other names: 17beta-HSD; 17-ketoreductase
Class: Oxidoreductases (EC 1.-.-.-) > Acting on the CH-OH group of donors (EC 1.1.-.-) > With NAD(+) or NADP(+) as acceptor (EC 1.1.1.-)
Comments:
- Also acts on other 17beta-hydroxysteroids, on the 3alpha-hydroxy group of pregnanes and bile acids.
- Different from EC 1.1.1.50 or EC 1.1.1.213.
- Formerly EC 1.1.1.63.
